EC 1.1.1.100, 3-oxoacyl-[acyl-carrier-protein] reductase (SABIO-RK enzyme)
Other names: (3R)-3-hydroxyacyl-[acyl-carrier protein]:NADP+ oxidoreductase; beta-ketoacyl-[acyl-carrier protein](ACP) reductase; beta-ketoacyl acyl carrier protein (ACP) reductase; beta-ketoacyl reductase; beta-ketoacyl thioester reductase; beta-ketoacyl-ACP reductase; beta-ketoacyl-acyl carrier protein reductase; 3-ketoacyl acyl carrier protein reductase; NADPH-specific 3-oxoacyl-[acylcarrier protein]reductase; 3-oxoacyl-[ACP]reductase; (3R)-3-hydroxyacyl-[acyl-carrier-protein]:NADP+ oxidoreductase
Class: Oxidoreductases > Acting on the CH-OH group of donors > With NAD(+) or NADP(+) as acceptor

Reactions measured:
- NADP+ + (3R)-3-Hydroxyacyl-[acyl-carrier protein] <-> H+ + NADPH + 3-Oxoacyl-[acyl-carrier protein]
- NADP+ + (3R)-3-Hydroxybutanoyl-[acyl-carrier protein] <-> H+ + NADPH + Acetoacetyl-[acp]
- NADP+ + (3R)-3-Hydroxydecanoyl-[acyl-carrier protein] <-> H+ + NADPH + 3-Oxodecanoyl-[acp]
- NADP+ + (3R)-3-Hydroxyoctanoyl-[acyl-carrier protein] <-> H+ + NADPH + 3-Oxooctanoyl-[acp]
- NADP+ + (3R)-3-Hydroxypalmitoyl-[acyl-carrier protein] <-> H+ + NADPH + 3-Oxohexadecanoyl-[acp]
- NADP+ + (3R)-3-Hydroxytetradecanoyl-[acyl-carrier protein] <-> H+ + NADPH + 3-Oxotetradecanoyl-[acp]
- NADP+ + (R)-3-Hydroxyhexanoyl-[acp] <-> H+ + NADPH + 3-Oxohexanoyl-[acp]
- NADP+ + (R)-3-Hydroxydodecanoyl-[acp] <-> H+ + NADPH + 3-Oxododecanoyl-[acp]
- NADP+ + 3-Hydroxybutanoyl-CoA <-> H+ + NADPH + Acetoacetyl-CoA
- NADP+ + (R)-3-Hydroxybutanoyl-CoA <-> H+ + NADPH + Acetoacetyl-CoA